# Amfenac sodium (USAN)
KEGG drug D01788
Also called: Amfenac sodium hydrate (JAN); Fenazox (TN)

[Properties]
* Formula: C15H12NO3. Na. H2O
* Exact mass: 295.0821
* Mol weight: 295.2657

[Efficacy]
* Analgesic, Anti-inflammatory

[Targets]
* PTGS1 (COX1)
* PTGS2 (COX2)

[Pathways of the targets]
* Arachidonic acid metabolism (hsa00590)

[Class]
* Anti-inflammatory
* DG01504  Nonsteroidal anti-inflammatory drug (NSAID)
* DG01906  Anti-inflammatory drug, acetic acid derivatives
* DG01898  Anti-inflammatory drug, phenylacetic acid derivatives

[Classification]
* Drug groups > Anti-inflammatory > DG01504  Nonsteroidal anti-inflammatory drug (NSAID) > DG01906  Anti-inflammatory drug, acetic acid derivatives > DG01898  Anti-inflammatory drug, phenylacetic acid derivatives > DG01249  Amfenac
* Target-based classification of drugs > Enzymes > Oxidoreductases (EC1) > Prostaglandin synthase > PTGS1 (COX1)
* Target-based classification of drugs > Enzymes > Oxidoreductases (EC1) > Prostaglandin synthase > PTGS2 (COX2)

[Comment]
* Phenylacetic acid derivative
* Chemical structure group: DG01249

[Cross-references]
* CAS: 61618-27-7
* PubChem: 7848850
* ChEBI: 31202
* LigandBox: D01788
* NIKKAJI: J245.001A
